Glucose transport

Organism: Gallus gallus
Source: Reactome R-GGA-352832; GO: D-glucose transmembrane transport (GO:1904659)

Glucose enters and leaves cells by facilitated diffusion across the plasma membrane, mediated by the GLUT family of transport proteins. The phosphorylation of glucose in the cytosol prevents it from leaving the cell. Conversely, hydrolysis of glucose 6-phosphate by glucose 6-phosphatase in liver and kidney cells enables glucose generated by gluconeogenesis to be exported from these cells.

Parent pathway: Carbohydrate metabolism

Steps in order:

(1) Uptake of extracellular glucose
Glc [extracellular region] → Glc [cytosol]
Catalysed by: GLUT proteins [plasma membrane], D-glucose transmembrane transporter activity
Glucose enters cells by facilitated diffusion across the plasma membrane, mediated by members of the GLUT (SLC2A) family of transport proteins. This process is reversible. Three such proteins have been identified to date in chickens (Mathew et al. 1994; Wagstaff et al. 1995; Wang et al. 1994).
Where:
  Glc = D-glucopyranose
  GLUT proteins = any of SLC2A1, SLC2A2, SLC2A3
Evidence (PubMed): 8203486, 8589457, 8161202
Next: step 2

(2) Phosphorylation of cytosolic glucose
ATP + Glc → ADP + G6P
Location: cytosol
Catalysed by: hexokinases, glucokinase activity (EC 2.7.1.2)
The irreversible reaction of cytosolic glucose and ATP to form glucose 6-phosphate and ADP can be catalyzed by hexokinase 1, hexokinase 2, or glucokinase (Berradi et al. 2005). Three additional proteins, HK-like1, 2, and 3, are predicted to have hexokinase activity based on OrthoMCL analysis of the ENSEMBL chicken gene set.
Where:
  G6P = alpha-D-glucose 6-phosphate(2-)
  hexokinases = any of GCK (Unknown), HK1, HK2, HK2 (Unknown)
Evidence (PubMed): 15878833
Leads on, in another pathway, to: glucose 6-phosphate <=> fructose 6-phosphate (in Glycolysis)

(3) Transport of cytosolic glucose 6-phosphate into the endoplasmic reticulum
G6P [cytosol] → G6P [endoplasmic reticulum lumen]
Catalysed by: SLC37A4 (Unknown) [endoplasmic reticulum membrane], glucose-6-phosphate transmembrane transporter activity
Cytosolic glucose 6-phosphate is transported to the endoplasmic reticulum. No chicken transport protein capable of mediating this process has been characterized experimentally, but an open reading frame encoding a protein closely similar to authentic human SLC37A4 is identified by OrthoMCL analysis of the ENSEMBL chicken gene set. This reaction and the localization of the chicken transport protein to the endoplasmic reticulum membrane are inferred from their well-studied human counterparts.
Follows, from another pathway: fructose 6-phosphate <=> glucose 6-phosphate (in Gluconeogenesis)
Next: step 4

(4) glucose 6-phosphate + H2O => glucose + phosphate
G6P + H2O → Glc + Pi
Location: endoplasmic reticulum lumen
Catalysed by: glucose 6-phosphatase [endoplasmic reticulum membrane], glucose-6-phosphatase activity (EC 3.1.3.9)
Glucose 6-phosphate is hydrolyzed to yield glucose and phosphate. No chicken enzyme capable of catalyzing this reaction has been identified, although two open reading frames capable of encoding proteins closely similar to authentic glucose 6-phosphatase are inferred by OrthoMCL analysis of the ENSEMBL chicken gene set. This reaction and the localization of the chicken glucose 6-phosphatase enzyme to the endoplasmic reticulum membrane are inferred from its well-studied human counterpart.
Where:
  glucose 6-phosphatase = any of G6PC (Unknown), G6PC2 (Unknown)
Next: step 6, step 5

(5) Efflux of glucose and orthophosphate from the endoplasmic reticulum
Glc [endoplasmic reticulum lumen] + Pi [endoplasmic reticulum lumen] → Pi [cytosol] + Glc [cytosol]
Glucose and orthophosphate generated within the endoplasmic reticulum by the action of glucose 6-phosphatase are transported across the endoplasmic reticulum into the cytosol. The transporters that mediate these events are unknown alike in chickens and humans (Rengaraj et al.2012).
Evidence (PubMed): 4341490, 22699485

(6) Export of cytosolic glucose
Glc [cytosol] → Glc [extracellular region]
Catalysed by: GLUT proteins [plasma membrane], D-glucose transmembrane transporter activity
Glucose leaves cells by facilitated diffusion across the plasma membrane, mediated by members of the GLUT (SLC2A) family of transport proteins. This process is reversible. Three such proteins have been identified to date in chickens (Mathew et al. 1994; Wagstaff et al. 1995; Wang et al. 1994).
Evidence (PubMed): 8203486, 8589457, 8161202

Genes (6): HK1, HK2, SLC2A1, SLC2A2, SLC2A3, Unknown